Schematic diagram showing the signaling pathways involved in anti-inflammatory and anti-migratory actions by HSR1101 in BV2 microglial cells
Anti-Inflammatory and Anti-Migratory Activities of Isoquinoline-1-Carboxamide Derivatives in LPS-Treated BV2 Microglial Cells via Inhibition of MAPKs/NF-κB Pathway. Ha Thi Thu Do, et al. Int J Mol Sci. 2020 Apr;21(7):2319. PMC7177615, F9

A schematic diagram showing the signaling pathways involved in anti-inflammatory and anti-migratory actions by HSR1101 in BV2 microglial cells. Solid arrows indicate the pathway(s) examined, while dotted arrows indicate the pathway(s) not examined in this study. LPS, lipopolysaccharide; NF-κB, nuclear factor-kappa B; IκBα, inhibitor of kappa B alpha; IKK, inhibitor of kappa B kinase; MAPKs, mitogen-activated protein kinases; iNOS, inducible nitric oxide synthase; COX-2, cyclooxygenase-2; IL-6, interleukin-6; TNF-α, tumor necrosis factor-alpha; NO, nitric oxide; IL-10, interleukin-10, P, phosphorylation.
